ADP-L-glycero-beta-D-manno-heptose biosynthesis in Aliivibrio fischeri (strain MJ11) (Vibrio fischeri)

Class: Nucleotide-sugar biosynthesis

Sub-pathway: ADP-L-glycero-beta-D-manno-heptose from D-glycero-beta-D-manno-heptose 7-phosphate
Step 1 of 4: Bifunctional protein HldE, gene hldE (VFMJ11_2345), UniProt B5FB67, EC 2.7.1.167, 2.7.7.70
  D-glycero-beta-D-manno-heptose 7-phosphate + ATP = D-glycero-beta-D-manno-heptose 1,7-bisphosphate + ADP + H(+) [RHEA:27473]
  D-glycero-beta-D-manno-heptose 1-phosphate + ATP + H(+) = ADP-D-glycero-beta-D-manno-heptose + diphosphate [RHEA:27465]
  Evidence for the pathway: by sequence model
Step 3 of 4: Bifunctional protein HldE, gene hldE (VFMJ11_2345), UniProt B5FB67, EC 2.7.1.167, 2.7.7.70
  D-glycero-beta-D-manno-heptose 7-phosphate + ATP = D-glycero-beta-D-manno-heptose 1,7-bisphosphate + ADP + H(+) [RHEA:27473]
  D-glycero-beta-D-manno-heptose 1-phosphate + ATP + H(+) = ADP-D-glycero-beta-D-manno-heptose + diphosphate [RHEA:27465]
  Evidence for the pathway: by sequence model
Step 4 of 4: ADP-L-glycero-D-manno-heptose-6-epimerase, gene hldD (VFMJ11_0145), UniProt B5FFS9, EC 5.1.3.20
  ADP-D-glycero-beta-D-manno-heptose = ADP-L-glycero-beta-D-manno-heptose [RHEA:17577]
  Cofactors: NADP(+)
  Evidence for the pathway: by sequence model
